A drug

Properties
* Formula: C20H21NO2
* Exact mass: 307.1572
* Mol weight: 307.39

Efficacy
* Antispasmodic

Pathways of the targets
* Calcium signaling pathway (hsa04020)
* cAMP signaling pathway (hsa04024)

Name of this drug: Moxaverine (INN)
KEGG drug D07089

Classification
* Anatomical Therapeutic Chemical (ATC) classification > A ALIMENTARY TRACT AND METABOLISM > A03 DRUGS FOR FUNCTIONAL GASTROINTESTINAL DISORDERS > A03A DRUGS FOR FUNCTIONAL GASTROINTESTINAL DISORDERS > A03AD Papaverine and derivatives > A03AD30 Moxaverine
* Target-based classification of drugs > Enzymes > Hydrolases (EC3) > Phosphodiesterases > PDE

Comment
* Papaverine derivative
* ATC code: A03AD30
* Chemical structure group: DG00045

Cross-references
* CAS: 10539-19-2
* PubChem: 51091431
* LigandBox: D07089
* NIKKAJI: J10.451E
